Organism: Streptococcus gordonii str. Challis substr. CH1
Source: RegPrecise 3
Regulator type: Transcription factor
Regulation mode: repressor
Size: 1 genes in 1 operons
Method: comparative genomics reconstruction; positions are relative to the first gene's start codon

Regulated operons:
- bioY. Site: ATAGTTACC-(16)-GTTTACTAT at -35 (score 8.6). Genes: bioY (SGO_0746): Substrate-specific component BioY of biotin ECF transporter.

Regulon: BirA regulon
Biological process: Biotin biosynthesis
Effector: Biotin
Regulator family: BirA
Regulator locus tag: SGO_0903
Regulog: BirA - Streptococcaceae
